Bile acid composition in bile and intestine, altered
Key event 2427, AOP-Wiki

Level of organisation: Cellular
Upstream events: Hepatic BSEP (ABCB11), decreased
Downstream events: Intestinal barrier, disruption

Part of:
- Intestinal FXR inhibition leading to steatohepatitis via gut‑liver axis dysregulation (AOP 642, as key event)